Organisms with evidence: Saccharomyces cerevisiae
Source: MetaCyc

Steps:
1. L-methionine + 3-phenyl-2-oxopropanoate <=> 4-(methylsulfanyl)-2-oxobutanoate + L-phenylalanine (EC 2.6.1.28)
   enzyme: L-phenylalanine:2-oxo-4-methylthiobutanoate aminotransferase [Saccharomyces cerevisiae], encoded by ARO9 (YHR137W)
   enzyme: L-phenylalanine:2-oxo-4-methylthiobutanoate aminotransferase [Saccharomyces cerevisiae], encoded by ARO8 (YGL202W); cofactors: pyridoxal 5'-phosphate
2. H+ + 4-(methylsulfanyl)-2-oxobutanoate => 3-(methylsulfanyl)propanal + CO2 (EC 4.1.1.1)
   enzyme: 2-oxo-4-methylthiobutanoate carboxy-lyase [Saccharomyces cerevisiae], encoded by ARO10 (YDR380W)
3. 3-(methylsulfanyl)propanal + NADH + H+ => methionol + NAD+ (EC 1.1.1.1)
   enzyme: methionol:NAD oxidoreductase [Saccharomyces cerevisiae], encoded by ADH5 (YBR145W)
   enzyme: methionol dehydrogenase [Saccharomyces cerevisiae], encoded by ADH2 (YMR303C), ADH3 (YMR083W)
   enzyme: methionol:NAD+ oxidoreductase [Saccharomyces cerevisiae], encoded by SFA1 (YDL168W)
   enzyme: methionol reductase [Saccharomyces cerevisiae], encoded by ADH1 (YOL086C)

Genes (8): ARO9, ARO8, ARO10, ADH5, ADH2, SFA1, ADH1, ADH3

The pathway described above is: L-methionine degradation III

Identifier: PWY-5082
Synonyms: Ehrlich pathway
Pathway class: L-methionine Degradation
Expected taxonomic range: Fungi
